Reaction: NADH + H(+) + 9,10-phenanthroquinone = phenanthrene-9,10-diol + NAD(+)
Mass and charge balanced.

The same reaction in each source database:
- SABIO-RK: NADH + H+ + 9,10-Phenanthroquinone = NAD+ + Phenanthrene-9,10-diol

Names: prostaglandin-F synthase; 3alpha-hydroxysteroid dehydrogenase (Re-specific); 1,5-anhydro-D-fructose reductase; 3alpha-hydroxysteroid 3-dehydrogenase (Si-specific); 3(or 17)beta-hydroxysteroid dehydrogenase; NADH peroxidase
EC numbers: 1.1.1; 1.1.1.188 (prostaglandin-F synthase); 1.1.1.213 (3alpha-hydroxysteroid dehydrogenase (Re-specific)); 1.1.1.263 (1,5-anhydro-D-fructose reductase); 1.1.1.50 (3alpha-hydroxysteroid 3-dehydrogenase (Si-specific)); 1.1.1.51 (3(or 17)beta-hydroxysteroid dehydrogenase); 1.11.1.1 (NADH peroxidase)
Source identifiers: SABIO-RK 10117
MetaNetX MNXR129455
